Methylerythritol phosphate pathway

Organism: Oryza sativa
Source: Plant Reactome R-OSA-1119464; GO: isopentenyl diphosphate biosynthetic process, methylerythritol phosphate pathway (GO:0019288)

methylerythritol phosphate pathway
Developed by Gramene.org

Part of: Cofactor biosyntheses

Steps, following the curated links (steps without a link are placed after those that make their inputs):

Reaction 1: 1-deoxy-D-xylulose-5-phosphate synthase
GA3P + PYR => 1-deoxy-D-xylulose 5-phosphate + CO2
Compartment: plastid stroma
Catalysed by: 1-deoxy-D-xylulose-5-phosphate synthase, 1-deoxy-D-xylulose-5-phosphate synthase activity (EC 2.2.1.7)
D-glyceraldehyde-3-phosphate is converted into 1-deoxy-D-xylulose 5-phosphate by enzymatic activity of1-deoxy-D-xylulose-5-phosphate synthase.
Where:
  GA3P = D-glyceraldehyde 3-phosphate(2-)
  PYR = pyruvate
  1-deoxy-D-xylulose-5-phosphate synthase = any of transketolase (LOC_OS05G33840.1) (CLA1), transketolase (LOC_OS06G05100.1), transketolase (LOC_OS07G09190.1) (Os07g0190000)

Reaction 2: 2-C-methyl-D-erythritol-4-phosphate+NADP+->1-deoxy-D-xylulose 5-phosphate+NADPH
1-deoxy-D-xylulose 5-phosphate + NADPH => 2-C-methyl-D-erythritol-4-phosphate + NADP+
Compartment: plastid stroma
Catalysed by: 1-deoxy-D-xylulose 5-phosphate reductoisomerase (LOC_OS01G01710.1) (DXR), 1-deoxy-D-xylulose-5-phosphate reductoisomerase activity (EC 1.1.1.267)
1-deoxy-D-xylulose 5-phosphate is converted into 2-C-methyl-D-erythritol-4-phosphate by enzymatic activity of 4-diphosphocytidyl-2C-methyl-D-erythritol synthase.
Where:
  2-C-methyl-D-erythritol-4-phosphate = 2-C-methyl-D-erythritol 4-(dihydrogen phosphate)
Follows, from another pathway: 1-deoxy-D-xylulose-5-phosphate synthase (in Pyridoxal 5'-phosphate biosynthesis)
Followed by: step 3

Reaction 3: 2-C-methyl-D-erythritol 4-phosphate cytidylyltransferase
2-C-methyl-D-erythritol-4-phosphate + CTP => 4-(cytidine 5'-diphospho)-2-C-methyl-D-erythritol + PPi
Compartment: plastid stroma
Catalysed by: 2-C-methyl-D-erythritol 4-phosphate cytidylyltransferase (LOC_OS01G66360.1) (ISPD), 2-C-methyl-D-erythritol 4-phosphate cytidylyltransferase activity (EC 2.7.7.60)
2-C-methyl-D-erythritol-4-phosphate is converted into 4-(cytidine 5'-diphospho)-2-C-methyl-D-erythritol by enzymatic activity of 2-C-methyl-D-erythritol 4-phosphate cytidylyltransferase.
Where:
  4-(cytidine 5'-diphospho)-2-C-methyl-D-erythritol = 4-CDP-2-C-methyl-D-erythritol
Followed by: step 4

Reaction 4: 4-(cytidine 5'-diphospho)-2-C-methyl-D-erythritol kinase
4-(cytidine 5'-diphospho)-2-C-methyl-D-erythritol + ATP => 2-phospho-4-(cytidine 5'-diphospho)-2-C-methyl-D-erythritol + ADP
Compartment: plastid stroma
Catalysed by: GHMP kinases ATP-binding protein (LOC_OS01G58790.1) (ISPE), 4-(cytidine 5'-diphospho)-2-C-methyl-D-erythritol kinase activity (EC 2.7.1.148)
4-(cytidine 5'-diphospho)-2-C-methyl-D-erythritol is converted into 2-phospho-4-(cytidine 5'-diphospho)-2-C-methyl-D-erythritol by enzymatic activity of 4-(cytidine 5'-diphospho)-2-C-methyl-D-erythritol kinase.
Where:
  2-phospho-4-(cytidine 5'-diphospho)-2-C-methyl-D-erythritol = 4-CDP-2-C-methyl-D-erythritol 2-phosphate
Followed by: step 5

Reaction 5: 2-C-methyl-D-erythritol 2,4-cyclodiphosphate synthase
2-phospho-4-(cytidine 5'-diphospho)-2-C-methyl-D-erythritol => 2-C-methyl-D-erythritol-2,4-cyclodiphosphate + cytidine 5'-monophosphate
Compartment: plastid stroma
Catalysed by: 2-C-methyl-D-erythritol 2,4-cyclodiphosphate synthase., 2-C-methyl-D-erythritol 2,4-cyclodiphosphate synthase activity (EC 4.6.1.12)
2-phospho-4-(cytidine 5'-diphospho)-2-C-methyl-D-erythritol is converted into 2-C-methyl-D-erythritol-2,4-cyclodiphosphate by enzymatic activity of 2-C-methyl-D-erythritol 2,4-cyclodiphosphate synthase.
Where:
  2-C-methyl-D-erythritol-2,4-cyclodiphosphate = 2-C-methyl-D-erythritol 2,4-cyclic diphosphate
  2-C-methyl-D-erythritol 2,4-cyclodiphosphate synthase. = any of 2-C-methyl-D-erythritol 2,4-cyclodiphosphate synthase (LOC_OS02G45660.1) (ISPF), eukaryotic aspartyl protease domain containing protein (LOC_OS07G40260.1) (Os07g0592200)
Followed by: step 6

Reaction 6: 1-hydroxy-2-methyl-2-(E)-butenyl 4-diphosphate+H2O+a protein disulfide->2-C-methyl-D-erythritol-2,4-cyclodiphosphate+a protein dithiol
2-C-methyl-D-erythritol-2,4-cyclodiphosphate + a protein dithiol => 1-hydroxy-2-methyl-2-(E)-butenyl 4-diphosphate + a protein disulfide + H2O
Compartment: plastid stroma
Catalysed by: hydroxymethylbutenyl 4-diphosphate synthase (LOC_OS02G39160.1) (ISPG), oxidoreductase activity, acting on CH or CH2 groups, disulfide as acceptor (EC 1.17.4)
2-C-methyl-D-erythritol-2,4-cyclodiphosphate is converted into 1-hydroxy-2-methyl-2-(E)-butenyl 4-diphosphate.
Where:
  a protein dithiol = protein dithiol
  1-hydroxy-2-methyl-2-(E)-butenyl 4-diphosphate = (2E)-4-hydroxy-3-methylbut-2-en-1-yl diphosphate
  a protein disulfide = protein disulfide

Reaction 7: 1-hydroxy-2-methyl-2-(E)-butenyl 4-diphosphate+NAD(P)H+H+->delta3-isopentenyl-PP+NAD(P)++H2O
1-hydroxy-2-methyl-2-(E)-butenyl 4-diphosphate + NAD(P)H + H+ => IPPP + H2O + NAD(P)+
Compartment: plastid stroma
Catalysed by: 4-hydroxy-3-methylbut-2-enyl diphosphate reductase (LOC_OS03G52170.1) (ISPH), 4-hydroxy-3-methylbut-2-enyl diphosphate reductase activity (EC 1.17.7.4)
1-hydroxy-2-methyl-2-(E)-butenyl 4-diphosphate is converted into delta3-isopentenyl-PP by enzymatic activity of 4-hydroxy-3-methylbut-2-enyl diphosphate reductase.
Where:
  NAD(P)H = any of NADH, NADPH
  IPPP = isopentenyl diphosphate(3-)
  NAD(P)+ = any of NAD+, NADP+
Followed by: step 8
Leads on, in another pathway, to: isopentenyl-diphosphate delta-isomerase (in Polyisoprenoid biosynthesis)

Reaction 8: Isopentenyl-diphosphate delta-isomerase
IPPP => DMAPP
Compartment: plastid stroma
Catalysed by: isopentenyl-diphosphate delta-isomerase, isopentenyl-diphosphate delta-isomerase activity (EC 5.3.3.2)
Where:
  DMAPP = prenyl diphosphate
  isopentenyl-diphosphate delta-isomerase = any of hydrolase (LOC_OS07G36190.1) (Os07g0546000), hydrolase (LOC_OS05G34180.1) (Os05g0413400)
Follows, from another pathway: diphosphomevalonate decarboxylase (in Mevalonate pathway)

Reaction 9: 1-hydroxy-2-methyl-2-(E)-butenyl 4-diphosphate+NAD(P)H+H+->dimethylallyl-PP+NAD(P)++H2O
1-hydroxy-2-methyl-2-(E)-butenyl 4-diphosphate + NAD(P)H + H+ => DMAPP + NAD(P)+ + H2O
Compartment: plastid stroma
Catalysed by: 4-hydroxy-3-methylbut-2-enyl diphosphate reductase (LOC_OS03G52170.1) (ISPH), 4-hydroxy-3-methylbut-2-enyl diphosphate reductase activity (EC 1.17.7.4)
1-hydroxy-2-methyl-2-(E)-butenyl 4-diphosphate is converted into dimethylally-PP by enzymatic activity of 4-hydroxy-3-methylbut-2-enyl diphosphate reductase.

Genes (12): CLA1, DXR, ISPD, ISPE, ISPF, ISPG, ISPH, LOC_Os06g05100, Os05g0413400, Os07g0190000, Os07g0546000, Os07g0592200